# Fhl1-Pdlim1-Gsn-Actn1 complex
Organism: Mus musculus
Source: CORUM 5.0

Subunits:
- Actn1
- Fhl1
- Gsn
- Pdlim1